PRKCB (Homo sapiens): relations recorded in Comparative Toxicogenomics Database
This database curates links between chemicals and genes. Its gene-to-gene pairs are inferred by rule, often only because both genes are linked to the same chemical, so the cited papers may not show a direct effect.

PRKCB catalyses a step that precedes the step catalysed by SOD2 [PMID 10651808, 15964507, 16619034, 17895890, 18930813, 19265433 and 2 more].
PRKCB changes the state of CCL2 [PMID 10651808, 19158351]; SERPINE1 [PMID 10651808, 11681624]; TGFB1 [PMID 10651808, 19268487].
PRKCB controls consumption of diquat [PMID 10651808]; paraquat [PMID 10651808].
PRKCB controls expression of CD86 [PMID 37326882]; IL12B [PMID 28673093]; JUN [PMID 36066426]; MAPK8 [PMID 36066426]; MIR146A [PMID 37326882]; SOD2 [PMID 21705328].
PRKCB controls production of superoxide [PMID 10651808].
PRKCB has its expression controlled by INS; NOG [PMID 27188386].
PRKCB has its state changed by HOTAIRM1 [PMID 36066426]; VEGFA.
PRKCB is affected by (S)-naringenin [PMID 25866363]; 1,4-benzoquinone [PMID 31958493]; 1-chloro-2,4-dinitrobenzene [PMID 24136171]; 2,3,7,8-tetrachlorodibenzodioxine [PMID 11007951, 19465110, 19684285, 20959002, 32109520]; 5-aza-2'-deoxycytidine [PMID 23300844, 36066426]; Arsenic [PMID 25304211]; Arsenic Trioxide [PMID 10673743, 15725085, 29442453]; Bandrowski's base [PMID 31958493]; Copper [PMID 30911355]; D-mannitol [PMID 16285992]; Docetaxel [PMID 25634538]; FR900359 [PMID 37730182]; Glucose [PMID 16285992, 20578705, 22162761]; Mezerein [PMID 8892972]; N-benzyloxycarbonyl-L-leucyl-L-leucyl-L-leucinal [PMID 17644113]; Nicotine [PMID 17003101]; Resveratrol [PMID 20578705, 24672638]; Riluzole [PMID 16303979]; Selenium [PMID 19244175]; Vanadium [PMID 19000753]; acetylsalicylic acid [PMID 17644113]; all-trans-retinoic acid [PMID 10673743, 15498508, 16054129, 19476501, 33167477]; alpha-Zearalanol [PMID 27224899]; antimycin A [PMID 33512557]; benzo[a]pyrene [PMID 20064835, 21569818, 26314263, 27901495].
PRKCB is affected by bisphenol A [PMID 31601247]; bryostatin 1 [PMID 8892972]; butan-1-ol [PMID 15067001]; butanal [PMID 26079696]; chelator [PMID 30911355]; cisplatin [PMID 23300844]; cocaine [PMID 12629581]; cycloheximide [PMID 19684285]; deoxycholic acid [PMID 7705931, 17644113]; diethyl maleate [PMID 31958493]; dorsomorphin [PMID 27188386]; entinostat [PMID 26272509, 27188386]; ethanol; ethyl methanesulfonate [PMID 23649840]; fluorescein 5-isothiocyanate [PMID 31958493]; formaldehyde [PMID 23649840]; fulvestrant [PMID 31601247]; indometacin [PMID 10702201]; irinotecan [PMID 15723263]; ivermectin [PMID 32959892]; lactacystin [PMID 17644113]; lead(0) [PMID 28903495]; leflunomide [PMID 28988120]; lithocholic acid [PMID 7705931]; mercury dibromide [PMID 26272509, 27188386].
PRKCB is affected by metformin [PMID 15531508, 36764371]; methyl methanesulfonate [PMID 23649840]; methylmercury chloride [PMID 28001369]; nickel atom [PMID 24768652, 25583101]; ochratoxin A [PMID 26314263]; ozone [PMID 26035830, 35430440]; p-chloromercuribenzoic acid [PMID 26272509, 27188386]; panobinostat [PMID 26272509, 27188386]; paracetamol [PMID 15120968, 21420995]; phenethyl isothiocyanate [PMID 26456889]; phenylmercury acetate [PMID 26272509, 27188386]; phorbol 13-acetate 12-myristate [PMID 9852137, 15089098, 15330761, 15380616, 15976015, 18313772 and 4 more]; poly(amido amine) [PMID 23806026]; potassium dichromate [PMID 23718831]; quercetin [PMID 14750173]; quercitrin [PMID 25193878]; rotenone [PMID 29955902]; sarin [PMID 19522546]; silicon dioxide [PMID 23806026]; sotrastaurin [PMID 25634538]; succimer [PMID 26378955]; sulforaphane [PMID 26833863]; sunitinib [PMID 31533062]; tamibarotene [PMID 15498508]; thapsigargin [PMID 17991733].
PRKCB is affected by thiram [PMID 15998240]; tributylstannane [PMID 26314263]; trichostatin A [PMID 24935251]; ursodeoxycholic acid [PMID 7705931]; valproic acid [PMID 23179753, 24383497, 24935251, 25192806, 25979313, 26272509 and 3 more]; vanillic acid [PMID 36764371]; vorinostat [PMID 26272509, 27188386].